EC 2.1.1.253: [methyl-Co(III) tetramethylammonium-specific corrinoid protein]:coenzyme M methyltransferase

Class: Transferases (EC 2.-.-.-) > Transferring one-carbon groups (EC 2.1.-.-) > Methyltransferases (EC 2.1.1.-)
Reaction catalysed:
- methyl-Co(III)-[tetramethylammonium-specific corrinoid protein] + coenzyme M = Co(I)-[tetramethylammonium-specific corrinoid protein] + methyl-coenzyme M + H(+)
Rhea reactions: methyl-Co(III)-[tetramethylammonium-specific corrinoid protein] + coenzyme M = Co(I)-[tetramethylammonium-specific corrinoid protein] + methyl-coenzyme M + H(+) (RHEA:60576)
Comments:
- The enzyme, which is involved in methanogenesis from tetramethylammonium, catalyzes the transfer of a methyl group from a corrinoid protein (see EC 2.1.1.252), where it is bound to the cobalt cofactor, to coenzyme M, forming the substrate for EC 2.8.4.1, the enzyme that catalyzes the final step in methanogenesis.
